4-hydroxyprotoasukamycin + NADH + O2 + H(+) = asukamycin + NAD(+) + H2O
Rhea reaction RHEA:75139

Participants:
- 4-hydroxyprotoasukamycin: CHEBI:90902; formula C31H34N2O6, charge 0; SMILES O=C(/C=C/C=C/C=C/C1CCCCC1)NC1=C[C@@](O)(/C=C/C=C/C=C/C(=O)NC2=C(O)CCC2=O)C=CC1=O
- NADH [NADH(2−)]: CHEBI:57945; formula C21H27N7O14P2, charge -2; SMILES NC(=O)C1=CN([C@@H]2O[C@H](COP(=O)([O-])OP(=O)([O-])OC[C@H]3O[C@@H](n4cnc5c(N)ncnc54)[C@H](O)[C@@H]3O)[C@@H](O)[C@H]2O)C=CC1
- O2 [dioxygen]: CHEBI:15379; formula O2, charge 0; SMILES O=O
- H(+) [hydron]: CHEBI:15378; formula H, charge 1; SMILES [H+]
- asukamycin: CHEBI:73481; formula C31H34N2O7, charge 0; SMILES O=C(/C=C/C=C/C=C/C1CCCCC1)NC1=C[C@@](O)(/C=C/C=C/C=C/C(=O)NC2=C(O)CCC2=O)[C@@H]2O[C@@H]2C1=O
- NAD(+) [NAD(1−)]: CHEBI:57540; formula C21H26N7O14P2, charge -1; SMILES NC(=O)c1ccc[n+]([C@@H]2O[C@H](COP(=O)([O-])OP(=O)([O-])OC[C@H]3O[C@@H](n4cnc5c(N)ncnc54)[C@H](O)[C@@H]3O)[C@@H](O)[C@H]2O)c1
- H2O [water]: CHEBI:15377; formula H2O, charge 0; SMILES O
Reaction SMILES (left to right): O=C(/C=C/C=C/C=C/C1CCCCC1)NC1=C[C@@](O)(/C=C/C=C/C=C/C(=O)NC2=C(O)CCC2=O)C=CC1=O.NC(=O)C1=CN([C@@H]2O[C@H](COP(=O)([O-])OP(=O)([O-])OC[C@H]3O[C@@H](N4C=NC5=C4N=CN=C5N)[C@H](O)[C@@H]3O)[C@@H](O)[C@H]2O)C=CC1.O=O.[H+]>>O=C(/C=C/C=C/C=C/C1CCCCC1)NC1=C[C@@](O)(/C=C/C=C/C=C/C(=O)NC2=C(O)CCC2=O)[C@@H]2O[C@@H]2C1=O.NC(=O)C1=CC=C[N+]([C@@H]2O[C@H](COP(=O)([O-])OP(=O)([O-])OC[C@H]3O[C@@H](N4C=NC5=C4N=CN=C5N)[C@H](O)[C@@H]3O)[C@@H](O)[C@H]2O)=C1.[H]O[H]
Status: approved, chemically balanced.
Cross-references: MetaCyc RXN-17360

Enzymes curated in Swiss-Prot (1 proteins, 1 organisms):
- Streptomyces nodosus subsp. asukaensis: asuE3, 4-hydroxyprotoasukamycin monooxygenase (D7P5X0; physiological direction left-to-right; experimental; PMID:23890006)

Literature: PMID:23890006
